Simplified biosynthetic pathway of lignin and flavonols
Global Transcriptomic Profile Analysis of Genes Involved in Lignin Biosynthesis and Accumulation Induced by Boron Deficiency in Poplar Roots. Wan-Long Su, et al. Biomolecules. 2019 Apr;9(4):156. PMC6523340, F4

Simplified biosynthetic pathway of lignin and flavonols. (a) The lignin biosynthetic pathway; (b) the biosynthetic pathway of flavonols; upregulated and downregulated genes are denoted with red and green backgrounds, respectively, while nondifferentially expressed genes are denoted with no background.

Automatic matches of the figure's words to Homo sapiens gene names (unchecked): COMT, CAD, ACD
